VPS13D (vacuolar protein sorting 13 homolog D)
Homo sapiens, PhosphoSitePlus regulatory sites

Protein type: Vesicle
UniProt: Q5THJ4

Modified sites with a known effect (2):
- Y768 phosphorylation: TQFSDDEyKTPLATP | domain VPS13_mid_rpt | function: molecular association, regulation; intracellular localization | protein binding: VAPB (induced) | PMID 33891013
- T770 phosphorylation: FSDDEYKtPLATPPN | domain VPS13_mid_rpt | function: molecular association, regulation; intracellular localization | protein binding: VAPB (induced) | PMID 33891013
